Possible Homo sapiens genes, matched automatically to the figure's text: BMP2, FOXO1, LEFTY2, EHD1, WNT4, FZD2, CTNNB1, HOXA10, IGFBP1, PRL

Caption: WNT4 signaling pathways in uterine development and pregnancy. Details described in text. Transcription factors shown in purple text. Boxes denote key upstream regulatory factors that are “entry points” into the pathway.
Paper: WNT4 Balances Development vs Disease in Gynecologic Tissues and Women’s Health. Lauren M Pitzer, et al. Endocrinology. 2021 Jul;162(7):bqab093. PMC8197283, F2
Pathway figure: WNT4 Balances Development vs Disease in Gynecologic Tissues and Women’s Health
